Organism: Homo sapiens
Source: DisGeNet, disease

Members (2):
1. SCN1A, SCN1B

Category: GENERALIZED EPILEPSY WITH FEBRILE SEIZURES PLUS, TYPE 1